HCN4 channel complex
Organism: Homo sapiens
Complex Portal accession: CPX-131
Also called: Potassium/sodium hyperpolarization-activated cyclic nucleotide-gated channel 4 tetramer; K/Na hyperpolarization-activated cyclic nucleotide-gated channel 4 tetramer
Assembly: Homotetramer

Hyperpolarization-activated cyclic nucleotide-gated (HCN) ion channel that is dually activated by hyperpolarization and binding of cAMP to their cyclic nucleotide binding domain (CNBD) thereby releasing the tonic inhibition exerted by the cytoplasmic CNBD on the channel pore. Exhibits weak selectivity for potassium over sodium ions and contributes to the native pacemaker currents in heart (If) and possibly in neurons (Ih). Together with HCN2 (Q9UL51, CPX-143), HCN4 is the dominant form of HCN expressed in the heart, especially in the sinoatrial node. Contrary to other ion-gated channels, HCN channels do not require an accessory unit but depolarisation activity is affected by optional accessory proteins such as TRIP8b (PEX5L, Q8IYB4). Mutations in the C-terminus containing the C-linker and CNBD domain, which affect the expression or function of the HCN4 channel, are known to cause arrhythmia or bradycardia or lipids such as phosphatidylinositol-4,5-biphosphate.

Properties: Each HCN4 subunit contains a transmembrane domain (TMD), similar to other voltage-gated K+ channels, and a C-terminal cyclic nucleotide binding domain (CNBD). Tetramerisation and cAMP binding is both facilitated through the C-terminal linker (between the last TMD and the CNBD) and the CNBD itself.

Gene Ontology: regulation of membrane depolarization (GO:0003254); channel activity (GO:0015267); inward rectifier potassium channel activity (GO:0005242); voltage-gated sodium channel activity (GO:0005248); regulation of heart rate by cardiac conduction (GO:0086091); regulation of SA node cell action potential (GO:0098907); intracellular cAMP activated cation channel activity (GO:0005222); cellular response to cAMP (GO:0071320); HCN channel complex (GO:0098855); potassium ion import across plasma membrane (GO:1990573); sodium ion import across plasma membrane (GO:0098719)

Components:
1. 3',5'-cyclic AMP (CHEBI:17489), 4 copies
2. HCN4 (Potassium/sodium hyperpolarization-activated cyclic nucleotide-gated channel 4, UniProt Q9Y3Q4), 4 copies

Ligands: Potassium ion (K+, CHEBI:29103); Sodium ion (Na+, CHEBI:29101)
Disease: Familial sick sinus syndrome [MONDO:0012061]: Sick sinus syndrome is a rare cardiac rhythm disease, usually of the elderly, characterized by electrocardiographic findings of sinus bradycardia, atrial fibrillation, atrial tachycardia sinus arrest, or sino-atrial block, and that manifest with symptoms like syncope, dizziness, palpitations, fatigue, or even heart failure. It results from malfunction of the cardiac conduction system, probably secondary to degenerative fibrosis of nodal tissue in the elderly or secondary to cardiac disorders in younger patients.; Brugada syndrome [MONDO:0015263]: manifests with ST segment elevation in right precordial leads (V1 to V3), incomplete or complete right bundle branch block, and susceptibility to ventricular tachyarrhythmia and sudden death. An electrical disorder without overt myocardial abnormalities.
Rhea reactions: RHEA:29463, RHEA:34963
PDB structures: 3otf, 3u11, 4hbn, 4kl1, 4nvp, 6gyo, 6gyn
EMDB maps: EMD-0094
Evidence: physical interaction evidence used in manual assertion (ECO:0000353); intact:EBI-8767067
References: PMID 20829353, PMID 22006928, PMID 19555650, PMID 25580535, PMID 19181406, PMID 17178405